A KEGG ortholog group

Reactions catalysed
  gamma-Carotene <=> beta-Carotene (R03824)
  all-trans-Neurosporene <=> beta-Zeacarotene (R04801)
  Lycopene <=> gamma-Carotene (R05341)
  delta-Carotene <=> alpha-Carotene (R06962)
  beta-Zeacarotene <=> 7,8-Dihydro-beta-carotene (R07856)

Pathways
  Carotenoid biosynthesis (map00906)
  Metabolic pathways (map01100)
  Biosynthesis of secondary metabolites (map01110)

Modules
  Lutein biosynthesis, plants, lycopene => lutein (M01040)
  Okenone biosynthesis, bacteria, lycopene => okenone (M01043)
  Zeaxanthin biosynthesis, lycopene => beta-carotene => zeaxanthin (M01045)

Functional classification
  Enzymes > 5. Isomerases > 5.5  Intramolecular lyases > 5.5.1  Intramolecular lyases (only sub-subclass identified to date) > 5.5.1.19  this ortholog

The ortholog described above: lycopene beta-cyclase
KEGG ortholog K06443
Symbol: lcyB, crtL1, crtY
EC: 5.5.1.19

Genes in model organisms
  Arabidopsis thaliana (thale cress): LYC
  Oryza sativa japonica (Japanese rice): 4328572

Cross-references
  GO: 0045436

References
  Cunningham FX Jr et al. Functional analysis of the beta and epsilon lycopene cyclase enzymes of Arabidopsis reveals a mechanism for control of cyclic carotenoid formation. Plant Cell 8:1613-26 (1996) PMID:8837512
  Cunningham FX Jr et al. Molecular structure and enzymatic function of lycopene cyclase from the cyanobacterium Synechococcus sp strain PCC7942. Plant Cell 6:1107-21 (1994) PMID:7919981
